Reaction: PMF [side 1] + octadecenoate [side 1] = PMF [side 2] + octadecenoate [side 2]
Mass and charge balanced. Transport between compartments.
Compounds:
- PMF (MNXM01; mnx:PMF), H, charge 1, SMILES [H+]
- octadecenoate (MNXM65309; chebi:78049), CO2*, charge -1, SMILES [*]C(=O)[O-]

The same reaction in each source database:
- ModelSEED: H+ [outside] + octadecenoate [outside] = H+ [inside] + octadecenoate [inside]

Names: Octadecenoate (n-C18:1) transport in via proton symport; OCDCEAt2

Source identifiers: ModelSEED rxn30508
MetaNetX MNXR179241
